Phylloquinone degradation in Homo sapiens (Human)

Class: Cofactor degradation

Member: Cytochrome P450 4F11, gene CYP4F11, UniProt Q9HBI6, EC 1.14.14.1, 1.14.14.79, 1.14.14.80, 1.14.14.78
  an organic molecule + reduced [NADPH--hemoprotein reductase] + O2 => an alcohol + oxidized [NADPH--hemoprotein reductase] + H2O + H(+) [RHEA:17149] PMID:15364545, PMID:18065749, PMID:19932081, PMID:24138531, PMID:37373382
  an omega-methyl-long-chain fatty acid + reduced [NADPH--hemoprotein reductase] + O2 => an omega-hydroxy-long-chain fatty acid + oxidized [NADPH--hemoprotein reductase] + H2O + H(+) [RHEA:56748] PMID:15364545, PMID:19932081, PMID:37373382
  dodecanoate + reduced [NADPH--hemoprotein reductase] + O2 => 12-hydroxydodecanoate + oxidized [NADPH--hemoprotein reductase] + H2O + H(+) [RHEA:38947] PMID:18065749
  hexadecanoate + reduced [NADPH--hemoprotein reductase] + O2 => 16-hydroxyhexadecanoate + oxidized [NADPH--hemoprotein reductase] + H2O + H(+) [RHEA:40199] PMID:19932081, PMID:37373382
  (9Z)-octadecenoate + reduced [NADPH--hemoprotein reductase] + O2 => 18-hydroxy-(9Z)-octadecenoate + oxidized [NADPH--hemoprotein reductase] + H2O + H(+) [RHEA:41728] PMID:19932081
  (5Z,8Z,11Z,14Z)-eicosatetraenoate + reduced [NADPH--hemoprotein reductase] + O2 => 20-hydroxy-(5Z,8Z,11Z,14Z)-eicosatetraenoate + oxidized [NADPH--hemoprotein reductase] + H2O + H(+) [RHEA:39755] PMID:15364545, PMID:37373382
  (4Z,7Z,10Z,13Z,16Z,19Z)-docosahexaenoate + reduced [NADPH--hemoprotein reductase] + O2 => 22-hydroxy-(4Z,7Z,10Z,13Z,16Z,19Z)-docosahexaenoate + oxidized [NADPH--hemoprotein reductase] + H2O + H(+) [RHEA:40155] PMID:19932081
  8-hydroxy-(5Z,9E,11Z,14Z)-eicosatetraenoate + reduced [NADPH--hemoprotein reductase] + O2 => 8,20-dihydroxy-(5Z,9E,11Z,14Z)-eicosatetraenoate + oxidized [NADPH--hemoprotein reductase] + H2O + H(+) [RHEA:48660] PMID:15364545
  3-hydroxyhexadecanoate + reduced [NADPH--hemoprotein reductase] + O2 => 3,16-dihydroxyhexadecanoate + oxidized [NADPH--hemoprotein reductase] + H2O + H(+) [RHEA:39731] PMID:18065749, PMID:19932081
  3-hydroxyoctadecanoate + reduced [NADPH--hemoprotein reductase] + O2 => 3,18-dihydroxyoctadecanoate + oxidized [NADPH--hemoprotein reductase] + H2O + H(+) [RHEA:39735] PMID:18065749
  phylloquinone + reduced [NADPH--hemoprotein reductase] + O2 => omega-hydroxyphylloquinone + oxidized [NADPH--hemoprotein reductase] + H2O + H(+) [RHEA:41516] PMID:24138531
  menaquinone-4 + reduced [NADPH--hemoprotein reductase] + O2 => omega-hydroxymenaquinone-4 + oxidized [NADPH--hemoprotein reductase] + H2O + H(+) [RHEA:41520] PMID:24138531
  2-hexyl-5-pentylresorcinol + reduced [NADPH--hemoprotein reductase] + O2 = 2-hexyl-5-(5-hydroxypentyl)resorcinol + oxidized [NADPH--hemoprotein reductase] + H2O + H(+) [RHEA:76895] PMID:36565673
  2-hexyl-5-heptylresorcinol + reduced [NADPH--hemoprotein reductase] + O2 = 2-hexyl-5-(7-hydroxyheptyl)resorcinol + oxidized [NADPH--hemoprotein reductase] + H2O + H(+) [RHEA:76963] PMID:36565673
  12-hydroxy-(5Z,8Z,10E,14Z)-eicosatetraenoate + reduced [NADPH--hemoprotein reductase] + O2 => 12,20-dihydroxy-(5Z,8Z,10E,14Z)-eicosatetraenoate + oxidized [NADPH--hemoprotein reductase] + H2O + H(+) [RHEA:48664] PMID:37373382
  15-hydroxy-(5Z,8Z,11Z,13E)-eicosatetraenoate + reduced [NADPH--hemoprotein reductase] + O2 = 15,20-dihydroxy-(5Z,8Z,11Z,13E)-eicosatetraenoate + oxidized [NADPH--hemoprotein reductase] + H2O + H(+) [RHEA:78611] PMID:37373382
  Cofactors: heme
  Regulation: Inhibition of the long-chain fatty acid omega-monooxygenase activity by 4-hydroxynonenal (4-HNE) conjugation.
  Location: Endoplasmic reticulum membrane; Single-pass membrane protein. Microsome membrane; Single-pass membrane protein
  Function: A cytochrome P450 monooxygenase involved in the metabolism of various endogenous substrates, including fatty acids and their oxygenated derivatives (oxylipins) (PubMed:15364545, PubMed:18065749, PubMed:24138531, PubMed:37373382). Mechanistically, uses molecular oxygen inserting one oxygen atom into a substrate, and reducing the second into a water molecule, with two electrons provided by NADPH via cytochrome P450 reductase (CPR; NADPH-ferrihemoprotein reductase) (PubMed:15364545, PubMed:18065749, PubMed:24138531, PubMed:37373382). Catalyzes with high efficiency the oxidation of the terminal carbon (omega-oxidation) of 3-hydroxy fatty acids, such as 3-hydroxyhexadecanoic and 3-hydroxyoctadecanoic acids, likely participating in the biosynthesis of long-chain 3-hydroxydicarboxylic acids (PubMed:18065749, PubMed:19932081). Omega-hydroxylates and inactivates phylloquinone (vitamin K1), and menaquinone-4 (MK-4, a form of vitamin K2), both acting as cofactors in blood coagulation (PubMed:24138531). Metabolizes with low efficiciency fatty acids, including (5Z,8Z,11Z,14Z)-eicosatetraenoic acid (arachidonate) and its oxygenated metabolite 8-hydroxyeicosatetraenoic acid (8-HETE) (PubMed:15364545, PubMed:19932081). Catalyzes N- and O-demethylation of drugs such as erythromycin, benzphetamine, ethylmorphine, chlorpromazine, imipramine and verapamil (PubMed:15364545). Catalyzes the oxidation of dialkylresorcinol 2 (PubMed:36565673).
  Evidence for the pathway: experimental (PMID:24138531)
Member: Cytochrome P450 4F2, gene CYP4F2, UniProt P78329, EC 1.14.14.1, 1.14.14.79, 1.14.14.94, 1.14.14.78
  an organic molecule + reduced [NADPH--hemoprotein reductase] + O2 => an alcohol + oxidized [NADPH--hemoprotein reductase] + H2O + H(+) [RHEA:17149] PMID:10660572, PMID:11997390, PMID:24138531, PMID:8026587
  (5Z,8Z,11Z,14Z)-eicosatetraenoate + reduced [NADPH--hemoprotein reductase] + O2 => 20-hydroxy-(5Z,8Z,11Z,14Z)-eicosatetraenoate + oxidized [NADPH--hemoprotein reductase] + H2O + H(+) [RHEA:39755] PMID:10660572, PMID:17341693, PMID:18577768, PMID:24138531
  (5Z,8Z,11Z)-eicosatrienoate + reduced [NADPH--hemoprotein reductase] + O2 => 20-hydroxy-(5Z,8Z,11Z)-eicosatrienoate + oxidized [NADPH--hemoprotein reductase] + H2O + H(+) [RHEA:50164] PMID:18577768
  (5Z,8Z,11Z,14Z,17Z)-eicosapentaenoate + reduced [NADPH--hemoprotein reductase] + O2 => 20-hydroxy-(5Z,8Z,11Z,14Z,17Z)-eicosapentaenoate + oxidized [NADPH--hemoprotein reductase] + H2O + H(+) [RHEA:39791] PMID:18577768
  (4Z,7Z,10Z,13Z,16Z,19Z)-docosahexaenoate + reduced [NADPH--hemoprotein reductase] + O2 => 22-hydroxy-(4Z,7Z,10Z,13Z,16Z,19Z)-docosahexaenoate + oxidized [NADPH--hemoprotein reductase] + H2O + H(+) [RHEA:40155] PMID:18577768
  8,9-epoxy-(5Z,11Z,14Z)-eicosatrienoate + reduced [NADPH--hemoprotein reductase] + O2 => 20-hydroxy-8,9-epoxy-(5Z,11Z,14Z)-eicosatrienoate + oxidized [NADPH--hemoprotein reductase] + H2O + H(+) [RHEA:53572] PMID:15145985
  (9S,10R)-epoxy-octadecanoate + reduced [NADPH--hemoprotein reductase] + O2 => 18-hydroxy-(9S,10R)-epoxy-octadecanoate + oxidized [NADPH--hemoprotein reductase] + H2O + H(+) [RHEA:53552] PMID:15145985
  (9R,10S)-epoxy-octadecanoate + reduced [NADPH--hemoprotein reductase] + O2 => 18-hydroxy-(9R,10S)-epoxy-octadecanoate + oxidized [NADPH--hemoprotein reductase] + H2O + H(+) [RHEA:53556] PMID:15145985
  12,13-epoxy-(9Z)-octadecenoate + reduced [NADPH--hemoprotein reductase] + O2 => 18-hydroxy-12,13-epoxy-(9Z)-octadecenoate + oxidized [NADPH--hemoprotein reductase] + H2O + H(+) [RHEA:53568] PMID:15145985
  9,10-epoxy-(12Z)-octadecenoate + reduced [NADPH--hemoprotein reductase] + O2 => 18-hydroxy-9,10-epoxy-(12Z)-octadecenoate + oxidized [NADPH--hemoprotein reductase] + H2O + H(+) [RHEA:53564] PMID:15145985
  8-hydroxy-(5Z,9E,11Z,14Z)-eicosatetraenoate + reduced [NADPH--hemoprotein reductase] + O2 => 8,20-dihydroxy-(5Z,9E,11Z,14Z)-eicosatetraenoate + oxidized [NADPH--hemoprotein reductase] + H2O + H(+) [RHEA:48660] PMID:10833273
  12-hydroxy-(5Z,8Z,10E,14Z)-eicosatetraenoate + reduced [NADPH--hemoprotein reductase] + O2 => 12,20-dihydroxy-(5Z,8Z,10E,14Z)-eicosatetraenoate + oxidized [NADPH--hemoprotein reductase] + H2O + H(+) [RHEA:48664] PMID:10833273
  12-hydroxyoctadecanoate + reduced [NADPH--hemoprotein reductase] + O2 => 12,18-dihydroxyoctadecanoate + oxidized [NADPH--hemoprotein reductase] + H2O + H(+) [RHEA:49376] PMID:10833273
  docosanoate + reduced [NADPH--hemoprotein reductase] + O2 => 22-hydroxydocosanoate + oxidized [NADPH--hemoprotein reductase] + H2O + H(+) [RHEA:40079] PMID:16547005
  22-hydroxydocosanoate + reduced [NADPH--hemoprotein reductase] + O2 => 22-oxodocosanoate + oxidized [NADPH--hemoprotein reductase] + 2 H2O + H(+) [RHEA:39055] PMID:18182499
  22-oxodocosanoate + reduced [NADPH--hemoprotein reductase] + O2 => docosanedioate + oxidized [NADPH--hemoprotein reductase] + H2O + 2 H(+) [RHEA:39043] PMID:18182499
  tetracosanoate + reduced [NADPH--hemoprotein reductase] + O2 => 24-hydroxytetracosanoate + oxidized [NADPH--hemoprotein reductase] + H2O + H(+) [RHEA:39719] PMID:16547005
  hexacosanoate + reduced [NADPH--hemoprotein reductase] + O2 => 26-hydroxyhexacosanoate + oxidized [NADPH--hemoprotein reductase] + H2O + H(+) [RHEA:40083] PMID:16547005
  26-hydroxyhexacosanoate + reduced [NADPH--hemoprotein reductase] + O2 => 26-oxohexacosanoate + oxidized [NADPH--hemoprotein reductase] + 2 H2O + H(+) [RHEA:39059] PMID:16547005
  26-oxohexacosanoate + reduced [NADPH--hemoprotein reductase] + O2 => hexacosanedioate + oxidized [NADPH--hemoprotein reductase] + H2O + 2 H(+) [RHEA:39047] PMID:16547005, PMID:18182499
  3-hydroxyoctadecanoate + reduced [NADPH--hemoprotein reductase] + O2 => 3,18-dihydroxyoctadecanoate + oxidized [NADPH--hemoprotein reductase] + H2O + H(+) [RHEA:39735] PMID:18065749
  3-hydroxyhexadecanoate + reduced [NADPH--hemoprotein reductase] + O2 => 3,16-dihydroxyhexadecanoate + oxidized [NADPH--hemoprotein reductase] + H2O + H(+) [RHEA:39731] PMID:18065749
  leukotriene B4 + reduced [NADPH--hemoprotein reductase] + O2 => 20-hydroxy-leukotriene B4 + oxidized [NADPH--hemoprotein reductase] + H2O + H(+) [RHEA:22176] PMID:10833273, PMID:8026587, PMID:9799565
  6-trans-leukotriene B4 + reduced [NADPH--hemoprotein reductase] + O2 => 20-hydroxy-6-trans-leukotriene B4 + oxidized [NADPH--hemoprotein reductase] + H2O + H(+) [RHEA:48676] PMID:10833273
  lipoxin A4 + reduced [NADPH--hemoprotein reductase] + O2 => 20-hydroxy-lipoxin A4 + oxidized [NADPH--hemoprotein reductase] + H2O + H(+) [RHEA:48648] PMID:10833273
  menaquinone-4 + reduced [NADPH--hemoprotein reductase] + O2 => omega-hydroxymenaquinone-4 + oxidized [NADPH--hemoprotein reductase] + H2O + H(+) [RHEA:41520] PMID:24138531
  phylloquinone + reduced [NADPH--hemoprotein reductase] + O2 => omega-hydroxyphylloquinone + oxidized [NADPH--hemoprotein reductase] + H2O + H(+) [RHEA:41516] PMID:24138531
  (+)-alpha-tocopherol + reduced [NADPH--hemoprotein reductase] + O2 => 13-hydroxy-alpha-tocopherol + oxidized [NADPH--hemoprotein reductase] + H2O + H(+) [RHEA:45108] PMID:11997390
  gamma-tocopherol + NADPH + O2 + H(+) => 13-hydroxy-gamma-tocopherol + NADP(+) + H2O [RHEA:45112] PMID:11997390
  Cofactors: heme
  Regulation: Inhibited by dietary sesamin.
  Location: Microsome membrane; Peripheral membrane protein. Endoplasmic reticulum membrane; Peripheral membrane protein
  Evidence for the pathway: experimental (PMID:24138531)
